One subsystem of iNJ661, a genome-scale metabolic model of Mycobacterium tuberculosis H37Rv: 1 reaction.

1. Biomass Mtb 9 60atp
   0.001681 Acyl phosphatidylinositol mannoside (tuberculosis) + 0.001488 Acyl phosphatidylinositol mannoside di-mannose (tuberculosis) + 0.001335 Acyl phosphatidylinositol mannoside tri-mannose (tuberculosis) + 0.001211 Acyl phosphatidylinositol mannoside tetra-mannose (tuberculosis) + 0.001274 Di-acyl phosphatidylinositol mannoside di-mannose (tuberculosis) + 0.002076 Phosphatidylinositol mannoside (tuberculosis) + 0.00179 Phosphatidylinositol mannoside di-mannose (tuberculosis) + 0.001573 Phosphatidylinositol mannoside tri-mannose (tuberculosis) + 0.001403 Phosphatidylinositol mannoside tetra-mannose (tuberculosis) + 0.001266 Phosphatidylinositol mannoside penta-mannose (tuberculosis) + 0.001154 Phosphatidylinositol mannoside hexa-mannose (tuberculosis) + 0.230181 N-Acetyl-D-glucosamine 1-phosphate + 0.405957 L-Alanine + 0.139026 AMP + 0.000731 Arabinan-arabinofuranose-galactofuranosyl(30)-rhamanosyl-N-acetylglucosamyl-undecaprenyl diphosphate (M tb) + 0.015676 Arachidic acid + 0.120416 L-Arginine + 0.047699 L-Asparagine + 0.120308 L-Aspartate + 60 ATP + 0.005859 Cardiolipin (dihexadecanoyl, dimethylstearoyl) + 0.250951 CMP + 0.022 L-Cysteine + 0.003492 DAMP + 0.006663 DCMP + 0.006659 DGMP + 0.003653 DTMP + 0.001498 Iron(III) chelated carboxymycobactin T (R=8 carbon, final carbon is carboxyl group) + 0.055474 D-Galactose + 0.163152 D-Glucose + 0.05812 L-Glutamine + 0.090007 L-Glutamate + 0.335808 Glycine + 0.025359 Glycerol + 0.243651 GMP + 60 H2O + 0.235152 Hexadecanoate (n-C16:0) + 0.01094 Hexadecenoate (n-C16:1) + 0.058352 Hexacosanoate n C260 + 0.040617 L-Histidine + 0.087731 L-Isoleucine + 0.003338 Keto mycolate (2 cyclopropanated rings) + 0.204706 L-Leucine + 0.03909 L-Lysine + 0.095065 D-Mannose + 0.00784 Methyl behenic acid + 0.001402 Mycobactin S + 0.034889 L-Methionine + 0.001184 Phenolic glycolipid (Mtb) + 0.003291 Keto mycolate (1 cyclopropanated rings) + 0.003365 Methoxy mycolate (1 cyclopropanated ring) + 0.095802 10-methylstearic acid + 0.011003 Mycolate (2 cyclopropanated rings) + 0.034837 Octadecanoate (n-C18:0) + 0.009849 Octadecenoate (n-C18:1) + 0.006798 1,2-sn-glycerol 3-phosphate + 0.00724 1,2-dihexadecanoyl-sn-glycerol 3-phosphate + 0.006407 1,2-sn-glycerol 3-phosphate + 0.001251 Penta-acyl trehalose + 0.000273 Phthiocerol dimycocerosate A (Mtb) + 0.004061 Phosphatidylethanolamine (dihexadecanoyl, n-C16:0) + 0.01885 Peptidoglycan subunit (for Mycobacterium tuberculosis) + 0.01885 Peptidoglycan subunit (for Mycobacterium tuberculosis) + 0.00613 Phosphatidylglycerol (hexadecanoyl, methylstearoyl) + 0.006487 Phosphatidylglycerol (dihexadecanoyl, n-C16:0) + 0.00581 Phosphatidylglycerol (dimethylstearoyl, C19:0) + 0.006453 Phenol palmitic acid + 0.048102 L-Phenylalanine + 0.000263 Phenol phthiocerol dimycocerosate (Mtb) + 0.138034 L-Proline + 0.021723 D-Ribose + 0.143397 L-Serine + 0.001137 Sulfonated tetra-acyl trehalose + 0.001176 Tetra-acyl trehalose + 0.135712 L-Threonine + 0.001106 Tetramycolyl hexaarabinoside (tdm1 + tdm2 +tre) (Mtb) + 0.0011 Tetramycolyl hexaarabinoside (tdm1 + tdm3 + tre) (Mtb) + 0.001104 Tetramycolyl hexaarabinoside (tdm1 + tdm4 + tre) (Mtb) + 0.001097 Tetramycolyl hexaarabinoside (tdm2 + tdm3 + tre) (Mtb) + 0.006491 Alpha,alpha'-Trehalose 6-phosphate + 0.00797 Trehalose + 0.006474 Trehalose 2 sulfate + 0.020124 L-Tryptophan + 0.012193 Tetradecanoate (n-C14:0) + 0.031756 L-Tyrosine + 0.001008 Undecaprenyl-diphospho-N-acetylmuramoyl-(N-acetylglucosamine)-L-alanyl-D-glutamyl-L-lysyl-D-alanyl-D-alanine + 0.001008 Undecaprenyl-diphospho-N-acetylmuramoyl-(N-acetylglucosamine)-L-alanyl-gamma-D-glutamyl-L-lysyl-D-alanyl-D-alanine + 0.000986 Undecaprenyl-diphospho-N-acetylmuramoyl-(N-acetylglucosamine)-L-ala-D-glu-meso-2,6-diaminopimeloyl-D-ala-D-ala + 0.002793 UDP-N-acetylmuramate + 0.000977 Undecaprenyl-diphospho-N-glycolylmuramoyl-(N-acetylglucosamine)-L-ala-D-glu-meso-2,6-diaminopimeloyl-D-ala-D-ala + 0.131604 UMP + 0.205827 L-Valine -> 60 ADP + 60 H+ + 60 Phosphate  (cytosol)

Subsystem: Biomass and maintenance functions